Organism: Polaromonas sp. (strain JS666 / ATCC BAA-500)

Sub-pathway: pyruvate from D-glyceraldehyde 3-phosphate
Step 4 of 5: Enolase, gene eno (Bpro_3184), UniProt Q128E4, EC 4.2.1.11
  (2R)-2-phosphoglycerate = phosphoenolpyruvate + H2O [RHEA:10164]
  Cofactors: Mg(2+)
  Location: Cytoplasm. Secreted. Cell surface
  Evidence for the pathway: by sequence model

Pathway: glycolysis (carbohydrate degradation) in Polaromonas sp. (strain JS666 / ATCC BAA-500).
